Relations of Homo sapiens DGKI in Comparative Toxicogenomics Database, through Pathway Commons
Gene-to-gene relations here were derived automatically, often by joining two papers through a shared chemical. They need not mean that one gene acts on the other.

DGKI has its expression controlled by NOG [PMID 27188386]; TGFB1 [PMID 30165855].
DGKI is affected by 17beta-estradiol [PMID 30165855]; 2-palmitoylglycerol [PMID 37199045]; Aflatoxin B2 alpha [PMID 30157460]; Arsenic Trioxide [PMID 20458559]; CGP 52608 [PMID 28238834]; N(alpha)-methyl-L-tryptophan [PMID 31054353]; S-(1,2-dichlorovinyl)-L-cysteine [PMID 35811015]; Vanadium [PMID 19000753]; aflatoxin B1 [PMID 27153756, 30157460]; all-trans-retinoic acid [PMID 21934132, 23724009]; aristolochic acid A [PMID 33212167]; arsenite(3-) [PMID 22959463]; belinostat [PMID 27188386]; benzo[a]pyrene [PMID 22316170, 27901495]; benzo[e]pyrene [PMID 30157460]; dorsomorphin [PMID 27188386]; doxorubicin [PMID 16404146]; ethylparaben [PMID 37690743]; lipopolysaccharide [PMID 35811015]; mercury dibromide [PMID 26272509, 27188386]; methapyrilene [PMID 30157460]; mono(2-ethylhexyl) phthalate [PMID 36695872]; nickel sulfate [PMID 22714537]; p-chloromercuribenzoic acid [PMID 26272509, 27188386]; phenylmercury acetate [PMID 26272509, 27188386].
DGKI is affected by potassium chromate [PMID 22714537]; sodium arsenite [PMID 22714537, 29361514]; sunitinib [PMID 31533062]; temozolomide [PMID 31758290]; trichostatin A [PMID 24935251]; triclosan [PMID 30510588]; valproic acid [PMID 24935251, 25979313, 28001369].
DGKI is in a complex with RORA.